# MAP3K12
Organism: Homo sapiens
Modification: phosphorylation
Protein name: Mitogen-activated protein kinase kinase kinase 12

Substrates and sites (the sources may list a subunit or partner of the modifying enzyme):
1. MAP2K4: Ser257 [REACH, SIGNOR, Sparser; PMID 25594179]
2. MYL12B: Thr19 [HPRD, PhosphoSite, SIGNOR; PMID 11781833]; Ser20 [HPRD, PhosphoSite]